MNXR132575: trypanothione synthase

Reaction: trypanothione (MNXM1596) + Enzyme-Glutathione-Phosphate-Glutathionylspermidine complex (MNXM163372) = Enzyme-Glutathione-Phosphate-Glutathionylspermidine-Trypanothione complex (MNXM167689)
Not balanced or not checked.
EC numbers: 6.3.1.9 (trypanothione synthase)

The same reaction in each source database:
- SABIO-RK 14047: Reduced trypanothione + Enzyme-Glutathione-Phosphate-Glutathionylspermidine complex = Enzyme-Glutathione-Phosphate-Glutathionylspermidine-Trypanothione complex
